Chondroitin sulfate proteoglycan 4 (CSPG4) Signaling Pathways
CSPG4, a potential therapeutic target, facilitates malignant progression of melanoma. Matthew A. Price, et al. Pigment Cell Melanoma Res. ;24(6):1148-1157. PMC3426219, F2

Chondroitin sulfate proteoglycan 4 (CSPG4) Signaling Pathways. CSPG4 functions to activate two major overlapping but distinct signaling cascades: integrin/focal adhesion kinase (FAK) signaling (A) and MAPK pathway signaling (B). Through these two branches, CSPG4 ultimately promotes tumor progression through a variety of cellular functions. (A) CSPG4 influences integrin function and signaling pathways. CSPG4 promotes Src-FAK complexing through its interaction with the scaffold protein Syntenin. This leads to FAK activation by Src, prompting a number of signaling cascades including FAK–integrin–extracellular matrix (ECM) complex assembly, activation of Rac through p130cas, and activation of the PI3K/AKT/NFκB signaling cascade; activation of these pathways mediate the effects of CSPG4 on cytoskeletal reorganization, survival, chemoresistance, and migration. Activation of MMPs by CSPG4 via direct binding to the CS chain leads to local invasion of cancer cells. CSPG4/NG2 can also enhance survival as a result of its constitutive activation of integrin-related signals. (B) CSPG4 promotes MAPK signaling through receptor tyrosine (RTK)-dependent and independent mechanisms. In human melanomas, CSPG4 impacts activation of the ERK 1,2 pathway, likely by impacting on the growth factor-induced activation of RTKs. Note the expression of BRAFV600E in this pathway, which results in the constitutive activation of this kinase (see text). In human melanoma cells expressing this BRAF-activating mutation, constitutive activation of the ERK 1,2 pathway requires the presence of CSPG4. There are several possible downstream oncogenic targets of the ERK 1,2 pathway, including MITF and activated c-Met, which are implicated in epithelial to mesenchymal transition. Inhibition of IKK by ERK 1,2 downstream of CSPG4 could also lead to cell survival and chemoresistance.

Candidate Homo sapiens genes, from OCR of the figure and alias matching: CSPG4, MMP2, MITF, CDH5, HGF
